Reaction: CDP-choline (MNXM1103046) + a 2-acyl-1-alkyl-sn-glycerol (MNXM741342) = CMP (MNXM1103302) + H(+) (MNXM1) + a plasmanylcholine (MNXM731268)
Mass and charge balanced.
Compounds:
- CDP-choline (MNXM1103046; chebi:58779), C14H25N4O11P2, charge -1, SMILES C[N+](C)(C)CCOP(=O)([O-])OP(=O)([O-])OC[C@H]1O[C@@H](N2C=CC(N)=NC2=O)[C@H](O)[C@@H]1O
- a 2-acyl-1-alkyl-sn-glycerol (MNXM741342; metacycM:1-Alkyl-2-acyl-glycerol), C5H8O4*2, charge 0, SMILES [*]COC[C@H](CO)OC([*])=O
- CMP (MNXM1103302; chebi:60377), C9H12N3O8P, charge -2, SMILES NC1=NC(=O)N([C@@H]2O[C@H](COP(=O)([O-])[O-])[C@@H](O)[C@H]2O)C=C1
- H(+) (MNXM1; mnx:PROTON), H, charge 1, SMILES [H+]
- a plasmanylcholine (MNXM731268; metacycM:Plasmanylcholine), C10H20NO7P*2, charge 0, SMILES [*]COC[C@H](COP(=O)([O-])OCC[N+](C)(C)C)OC([*])=O

The same reaction in each source database:
- MetaCyc: a 2-acyl-1-alkyl-sn-glycerol + CDP-choline => a plasmanylcholine + CMP + H+

Names: diacylglycerol cholinephosphotransferase
EC numbers: 2.7.8.2 (diacylglycerol cholinephosphotransferase)
Source identifiers: MetaCyc RXN-17733
MetaNetX MNXR121126
